acephate
organism not stated, Comparative Toxicogenomics Database, MeSH C001969

Acephate binds to protein:
- ACHE (PMID 3798464)

Acephate results in decreased activity of protein:
- ACHE (PMID 21251949)

Interactions in context:
- acephate inhibits the reaction [methamidophos binds to and results in decreased activity of ACHE protein] (PMID 3798464)
